Text mining of the figure suggests these Homo sapiens genes: MYC, CDK4, CCNE1, MAX, SKP2

Caption: Results on inference with gene expression data for cancer and normal samples. We could verify the activation of RB/E2F pathway in the normal network and the inactivation of it in the cancer network. The bold dashed arrows denote the incorrectly added edges. The bold solid arrows denote the correctly added edges (i.e., added edges that are included in the original network). Since directions of edges are ignored in comparison with ARACNE and GeneNet, bold dashed arrows connecting to P15 are regarded as correct in the evaluation of accuracy in .
Paper: Network Completion for Static Gene Expression Data. Natsu Nakajima, et al. Adv Bioinformatics. 2014;2014:382452. PMC3984774, F4
Pathway figure: RB/E2F pathway
